A KEGG ortholog group

Reactions catalysed
Campest-4-en-3-one + NADPH + H+ <=> 5alpha-Campestan-3-one + NADP+ (R07429)
(22S)-22-Hydroxycampest-4-en-3-one + NADPH + H+ <=> 22alpha-Hydroxy-5alpha-campestan-3-one + NADP+ (R07447)

Pathways
Brassinosteroid biosynthesis (map00905)
Metabolic pathways (map01100)
Biosynthesis of secondary metabolites (map01110)

Modules
Castasterone biosynthesis, plants, campesterol => castasterone (M00371)

Functional classification
Enzymes > 1. Oxidoreductases > 1.3  Acting on the CH-CH group of donors > 1.3.1  With NAD+ or NADP+ as acceptor > 1.3.1.22  3-oxo-5alpha-steroid 4-dehydrogenase (NADP+)

Name of this ortholog: steroid 5-alpha-reductase
KEGG ortholog K09591
Symbol: DET2
EC: 1.3.1.22

Genes in model organisms
Arabidopsis thaliana (thale cress): DET2
Oryza sativa japonica (Japanese rice): 4324809, 9272051

Cross-references
GO: 0047751

References
Li J et al. A role for brassinosteroids in light-dependent development of Arabidopsis. Science 272:398-401 (1996) PMID:8602526
Li J et al. Conservation of function between mammalian and plant steroid 5alpha-reductases. Proc Natl Acad Sci U S A 94:3554-9 (1997) PMID:9108014
Rosati F et al. 5alpha-Reductase activity in Lycopersicon esculentum: cloning and functional characterization of LeDET2 and evidence of the presence of two isoenzymes. J Steroid Biochem Mol Biol 96:287-99 (2005) doi:10.1016/j.jsbmb.2005.04.035
